MNXR167259: reaction in the MetaNetX namespace

Reaction: N(6)-L-threonylcarbamoyladenosine(37) in tRNA (MNXM1089943) + (sulfur carrier)-SH (MNXM1090952) + AH2 (MNXM1105763) + S-adenosyl-L-methionine (MNXM1363767) = 2-sulfanyl-N(6)-L-threonylcarbamoyladenosine(37) in tRNA (MNXM1090240) + (sulfur carrier)-H (MNXM1090953) + 5'-deoxyadenosine (MNXM1103313) + A (MNXM35) + L-methionine (MNXM738804)
Not balanced or not checked.
Compounds:
- N(6)-L-threonylcarbamoyladenosine(37) in tRNA (MNXM1089943; rheaG:10163)
- (sulfur carrier)-SH (MNXM1090952; rheaG:14737)
- AH2 (MNXM1105763; chebi:17499), H4*, charge 0, SMILES [H][*]([H])([H])[H]
- S-adenosyl-L-methionine (MNXM1363767; chebi:59789), C15H23N6O5S, charge 1, SMILES C[S+](CC[C@H]([NH3+])C(=O)[O-])C[C@H]1O[C@@H](N2C=NC3=C2N=CN=C3N)[C@H](O)[C@@H]1O
- 2-sulfanyl-N(6)-L-threonylcarbamoyladenosine(37) in tRNA (MNXM1090240; rheaG:11093)
- (sulfur carrier)-H (MNXM1090953; rheaG:14739)
- 5'-deoxyadenosine (MNXM1103313; chebi:17319), C10H13N5O3, charge 0, SMILES C[C@H]1O[C@@H](N2C=NC3=C2N=CN=C3N)[C@H](O)[C@@H]1O
- A (MNXM35; chebi:13193), H4*, charge 0, SMILES [H][*]([H])([H])[H]
- L-methionine (MNXM738804; chebi:57844), C5H11NO2S, charge 0, SMILES CSCC[C@H]([NH3+])C(=O)[O-]

The same reaction in each source database:
- Rhea 37071: N(6)-L-threonylcarbamoyladenosine(37) in tRNA + (sulfur carrier)-SH + AH2 + S-adenosyl-L-methionine = 2-sulfanyl-N(6)-L-threonylcarbamoyladenosine(37) in tRNA + (sulfur carrier)-H + 5'-deoxyadenosine + L-methionine + A + H(+)
